MNXR172174: alcohol dehydrogenase (nicotinoprotein)

Reaction: glyoxal (MNXM11726) + (3,4-dimethoxyphenyl)methanol (MNXM730489) = 3,4-dimethoxybenzaldehyde (MNXM2607) + glycolaldehyde (MNXM734590)
Mass and charge balanced.
Compounds:
- glyoxal (MNXM11726; chebi:34779), C2H2O2, charge 0, SMILES O=CC=O
- (3,4-dimethoxyphenyl)methanol (MNXM730489; chebi:62150), C9H12O3, charge 0, SMILES COC1=C(OC)C=C(CO)C=C1
- 3,4-dimethoxybenzaldehyde (MNXM2607; chebi:17098), C9H10O3, charge 0, SMILES COC1=C(OC)C=C(C=O)C=C1
- glycolaldehyde (MNXM734590; chebi:17071), C2H4O2, charge 0, SMILES O=CCO
EC numbers: 1.1.99.36 (alcohol dehydrogenase (nicotinoprotein))

The same reaction in each source database:
- SABIO-RK 14284: Veratryl alcohol + Glyoxal = Glycolaldehyde + Veratraldehyde
